Class: enzyme

Ligands:
Approved drug: fenfluramine (inhibitor, inhibition, selective; human)
Approved drug: telotristat ethyl (inhibitor, inhibition; pIC50 7.2; human; PMID 26206858, 33417443)
α-propyldopacetamide (inhibitor, inhibition, selective; human)
6-fluorotryptophan (inhibitor, inhibition, selective; human; PMID 6457252)
LP533401 (inhibitor, inhibition; pIC50 6.2; human; PMID 33417443)
TPT-004 (inhibitor, inhibition; pKd 8.5; human)
TPT-004 (inhibitor, inhibition; pIC50 7.1; human)
compound 23a [PMID: 33417443] (inhibitor, inhibition; pIC50 7.4; human; PMID 33417443)
fenclonine (inhibitor, inhibition, selective; human)
rodatristat (inhibitor, inhibition; pIC50 7.5; human; PMID 28041831)

Target: L-Tryptophan hydroxylase 1
Family: Amino acid hydroxylases
Genes: human TPH1; mouse Tph1; rat Tph1